Curated chemical-gene interactions, Comparative Toxicogenomics Database
Organism: Macaca mulatta

The compound binds to protein:
- ADORA2A (PMID 18552135)

Compound: SCH 442416 (MeSH C416650)
